Reaction: UDP-L-rhamnose + Cyanidin 3-O-glucoside <-> UDP + Cyanidin 3-O-rutinoside (SABIO-RK)
Pathways: Anthocyanin biosynthesis
KEGG Reaction: R06818